Organism: Homo sapiens

Regulation collected from pathway and interaction resources:
1. FOXA2 (Hepatocyte nuclear factor 3-beta) induces transcription of [this gene product] [Pavlidis2021; PMID 25667220]

Intercellular roles and location: intracellular, receptor, transmembrane

Target: CYP2A13
Identifier: Q16696
Protein name: Cytochrome P450 2A13